SLC12A5 protein (gene SLC12A5, UniProt A8KC65, BMDBP01849)

Organism: Bos taurus
Type: enzyme
General function: Involved in potassium:chloride symporter activity

Associated metabolites
Chlorine; Sodium